Left side:
- octadecanoyl-CoA [stearoyl-CoA(4−)]: CHEBI:57394; formula C39H66N7O17P3S, charge -4; SMILES CCCCCCCCCCCCCCCCCC(=O)SCCNC(=O)CCNC(=O)[C@H](O)C(C)(C)COP(=O)([O-])OP(=O)([O-])OC[C@H]1O[C@@H](n2cnc3c(N)ncnc32)[C@H](O)[C@@H]1OP(=O)([O-])[O-]
- AH2 [hydrogen donor]: CHEBI:17499; formula H2R, charge 0; SMILES [H]*[H]
- O2 [dioxygen]: CHEBI:15379; formula O2, charge 0; SMILES O=O
Right side:
- (9Z)-octadecenoyl-CoA [oleoyl-CoA(4−)]: CHEBI:57387; formula C39H64N7O17P3S, charge -4; SMILES CCCCCCCC/C=C\CCCCCCCC(=O)SCCNC(=O)CCNC(=O)[C@H](O)C(C)(C)COP(=O)([O-])OP(=O)([O-])OC[C@H]1O[C@@H](n2cnc3c(N)ncnc32)[C@H](O)[C@@H]1OP(=O)([O-])[O-]
- A [hydrogen acceptor]: CHEBI:13193; formula R, charge 0; SMILES *
- 2 x H2O [water]: CHEBI:15377; formula H2O, charge 0; SMILES O
Reaction SMILES (left to right): CCCCCCCCCCCCCCCCCC(=O)SCCNC(=O)CCNC(=O)[C@H](O)C(C)(C)COP(=O)([O-])OP(=O)([O-])OC[C@H]1O[C@@H](N2C=NC3=C2N=CN=C3N)[C@H](O)[C@@H]1OP(=O)([O-])[O-].[H]*[H].O=O>>CCCCCCCC/C=C\CCCCCCCC(=O)SCCNC(=O)CCNC(=O)[C@H](O)C(C)(C)COP(=O)([O-])OP(=O)([O-])OC[C@H]1O[C@@H](N2C=NC3=C2N=CN=C3N)[C@H](O)[C@@H]1OP(=O)([O-])[O-].*.[H]O[H].[H]O[H]
Status: approved, chemically balanced.

Literature: PMID:15610069, PMID:11500518, PMID:10872837, PMID:12815040, PMID:14559907

These participants make up RHEA:25416: octadecanoyl-CoA + AH2 + O2 = (9Z)-octadecenoyl-CoA + A + 2 H2O
General form of 2 reaction(s):
- octadecanoyl-CoA + 2 Fe(II)-[cytochrome b5] + O2 + 2 H(+) = (9Z)-octadecenoyl-CoA + 2 Fe(III)-[cytochrome b5] + 2 H2O (RHEA:19721)
- octadecanoyl-CoA + 2 reduced [2Fe-2S]-[ferredoxin] + O2 + 2 H(+) = (9Z)-octadecenoyl-CoA + 2 oxidized [2Fe-2S]-[ferredoxin] + 2 H2O (RHEA:63352)
